ALCAM: pathway-derived functional interactions
Reactome functional interaction network. Organism: Homo sapiens.

ALCAM is functionally linked, without direction, to [same complex, shared input] L1CAM.